Osteoglycin: An ECM Factor Regulating Fibrosis and Tumorigenesis
Osteoglycin: An ECM Factor Regulating Fibrosis and Tumorigenesis. Jiayida Nulali, et al. Biomolecules. 2022 Nov;12(11):1674. PMC9687868, F3

OGN signaling in tumorigenesis. (1) ER stress increases OGN expression and subsequent tumor cell death. (2) circ_0087429 can reverse EMT and inhibit the progression of cervical cancer via miR-5003-3p-dependent upregulation of OGN expression. (3) In colorectal cancer, OGN enhances T lymphocyte infiltration by inhibiting the activation of HIF-1α and significantly inhibiting the expression of VEGF. (4) OGN inhibits cell proliferation and invasiveness in breast cancer via the PI3K/Akt/mTOR signaling pathway. (5) OGN promotes meningioma development through downregulation of NF2 and activation of mTOR signaling. (6) OGN reverses EMT and invasiveness in colorectal cancer via the EGFR/Akt/zeb1 pathway.

Text mining of the figure suggests these Homo sapiens genes: HIF1A, OGN, MTOR, NF2, EGFR, EPS15, EGF
Text mining of the figure suggests these Mus musculus genes: Hif1a, Ogn, Mtor, Nf2, Egfr, Eps15, Egf
